AREL1 (Homo sapiens): relations recorded in PhosphoSitePlus

AREL1 has its phosphorylation controlled by GSK3B [PMID 27162139].